Transcription factor: MYF5 (myogenic factor 5)
Species: Homo sapiens
Database: OmniPath curated transcription factor targets

Targets, with the resources that list them (2):
- CKM (creatine kinase, M-type): CollecTRI, DoRothEA, GEREDB, PAZAR; PMID 8816499, 12760745, 9571041
- DES (desmin): CollecTRI, ExTRI, Pavlidis2021, SIGNOR; PMID 8062833, 8382796
